Reaction: acetyl-CoA + pentanoyl-CoA = CoA + 3-Oxoheptanoyl Coenzyme A
Mass and charge balanced.
Compounds:
- acetyl-CoA (MNXM1104266; chebi:57288), C23H34N7O17P3S, charge -4, SMILES CC(=O)SCCNC(=O)CCNC(=O)[C@H](O)C(C)(C)COP(=O)([O-])OP(=O)([O-])OC[C@H]1O[C@@H](N2C=NC3=C2N=CN=C3N)[C@H](O)[C@@H]1OP(=O)([O-])[O-]
- pentanoyl-CoA (MNXM1104372; chebi:57389), C26H40N7O17P3S, charge -4, SMILES CCCCC(=O)SCCNC(=O)CCNC(=O)[C@H](O)C(C)(C)COP(=O)([O-])OP(=O)([O-])OC[C@H]1O[C@@H](N2C=NC3=C2N=CN=C3N)[C@H](O)[C@@H]1OP(=O)([O-])[O-]
- CoA (MNXM727276; chebi:57287), C21H32N7O16P3S, charge -4, SMILES CC(C)(COP(=O)([O-])OP(=O)([O-])OC[C@H]1O[C@@H](N2C=NC3=C2N=CN=C3N)[C@H](O)[C@@H]1OP(=O)([O-])[O-])[C@@H](O)C(=O)NCCC(=O)NCCS
- 3-Oxoheptanoyl Coenzyme A (MNXM744550; biggM:M00877), C28H42N7O18P3S, charge -4, SMILES CCCCC(=O)CC(=O)SCCNC(=O)CCNC(=O)[C@H](O)C(C)(C)COP(=O)([O-])OP(=O)([O-])OC[C@H]1O[C@@H](N2C=NC3=C(N)N=CN=C32)[C@H](O)[C@@H]1OP(=O)([O-])[O-]

The same reaction in each source database:
- BiGG: Acetyl-CoA + Pentanoyl Coenzyme A = Coenzyme A + 3-Oxoheptanoyl Coenzyme A
- VMH: Coenzyme A + 3-Oxoheptanoyl Coenzyme A => Acetyl-CoA + Pentanoyl Coenzyme A

Names: Acetyl Coenzyme A C-Acyltransferase

Source identifiers: BiGG HMR_3201, VMH HMR_3201
MetaNetX MNXR158649
